Platyfish skin (A) significantly down modulates the PPARA/RXRA signaling pathway in response to FL; however, both medaka (B) and zebrafish (C) significantly up-modulate the PPARA/RXRA pathway in skin following FL exposure
The Transcriptional Response of Skin to Fluorescent Light Exposure in Viviparous (Xiphophorus) and Oviparous (Danio, Oryzias) Fishes. Mikki Boswell, et al. Comp Biochem Physiol C Toxicol Pharmacol. ;208:77-86. PMC5889750, Figure 9

Platyfish skin (A) significantly down modulates the PPARα/RXRα signaling pathway in response to FL; however, both medaka (B) and zebrafish (C) significantly up-modulate the PPARα/RXRα pathway in skin following FL exposure. In each plot, molecules shaded in green represent down modulated transcripts and molecules shaded in red represent up-modulated transcripts (Fold Change see ). Functions shaded in blue are predicted to be suppressed and in orange are induced (IPA z-score -2.8 platyfish, 2.3 medaka and 2.3 zebrafish).

Automatic matches of the figure's words to Homo sapiens gene names (unchecked): TRAF6, NR0B2, JUN
